Kinetic measurements of one enzymatic reaction
Anabaena azollae: glutamate---ammonia ligase (EC 6.3.1.2), glnA (Q9RHZ1). Source: Mutational analysis of Asp51 of Anabaena azollae glutamine synthetase. D51E mutation confers resistance to the active site inhibitors L-methionine-DL-sulfoximine and phosphinothricin (PMID 10583418).
  - forward direction; inhibited by Phosphinothricin, L-Methionine sulfoximine; recombinant; pH 7.5, 30 °C; concentration(NH3) 0.04 M, Km(ATP) 0.00021 M, Km(NH3) 5e-05 M, concentration(ATP) 0.0076 M, kcat 42 s^-1, concentration(Phosphinothricin) 0 to 0.01 M, Ki(Phosphinothricin) 3e-07 M, concentration(L-Methionine sulfoximine) 0 to 0.01 M, Ki(L-Methionine sulfoximine) 2e-07 M, concentration(L-Glutamate) 0.05 M, Km(L-Glutamate) 0.0015 M
  - forward direction
  - forward direction; inhibited by L-Methionine sulfoximine, Phosphinothricin
Arabidopsis thaliana: glutamate---ammonia ligase (EC 6.3.1.2), GLN1-1 (Q56WN1). Source: Kinetic properties and ammonium-dependent regulation of cytosolic isoenzymes of glutamine synthetase in Arabidopsis (PMID 14757761).
  - forward direction; tissue root; rate law Michaelis-Menten; recombinant; pH 7.8, 30 °C; concentration(L-Glutamate) 0 to 0.08 M, Km(L-Glutamate) 0.0011 ± 0.0004 M, concentration(NH3) 0.006 M, concentration(ATP) 0.008 M, Vmax 2.93e-05 ± 1.6e-06 mol s^-1 g^-1, concentration(unknown compound) 0.01 mg/ml
  - forward direction; tissue root; rate law Michaelis-Menten; recombinant; pH 7.8, 30 °C; Vmax 2.74e-05 ± 7e-07 mol s^-1 g^-1, concentration(L-Glutamate) 0.08 M, concentration(unknown compound) 0.01 mg/ml, concentration(ATP) 0.008 M, concentration(NH3) 0 to 0.006 M, Km(NH3) 0 to 1e-05 M
  - forward direction; tissue root; rate law Michaelis-Menten; recombinant; pH 7.8, 30 °C; concentration(ATP) 0 to 0.008 M, Vmax 2.14e-05 ± 4e-07 mol s^-1 g^-1, Km(ATP) 0.0003 ± 2e-05 M, concentration(NH3) 0.006 M, concentration(L-Glutamate) 0.08 M, concentration(unknown compound) 0.01 mg/ml
Arabidopsis thaliana: glutamate---ammonia ligase (EC 6.3.1.2), GLN1-2 (Q8LCE1). Source: Kinetic properties and ammonium-dependent regulation of cytosolic isoenzymes of glutamine synthetase in Arabidopsis (PMID 14757761).
  - forward direction; tissue root; rate law Michaelis-Menten; recombinant; pH 7.8, 30 °C; concentration(unknown compound) 0.01 mg/ml, Km(L-Glutamate) 0.0038 ± 0.0002 M, concentration(ATP) 0.008 M, concentration(L-Glutamate) 0 to 0.08 M, Vmax 6.57e-05 ± 2e-07 mol s^-1 g^-1, concentration(NH3) 0.006 M
  - forward direction; tissue root; rate law Michaelis-Menten; recombinant; pH 7.8, 30 °C; concentration(unknown compound) 0.01 mg/ml, concentration(L-Glutamate) 0.08 M, Vmax 6.57e-05 ± 1.1e-06 mol s^-1 g^-1, concentration(NH3) 0 to 0.006 M, Km(NH3) 0.00245 ± 0.00015 M, concentration(ATP) 0.008 M
  - forward direction; tissue root; rate law Michaelis-Menten; recombinant; pH 7.8, 30 °C; concentration(L-Glutamate) 0.08 M, concentration(NH3) 0.006 M, Km(ATP) 0.0011 ± 0.00014 M, Vmax 6.66e-05 ± 4.4e-06 mol s^-1 g^-1, concentration(ATP) 0 to 0.008 M, concentration(unknown compound) 0.01 mg/ml
Arabidopsis thaliana: glutamate---ammonia ligase (EC 6.3.1.2), GLN1-2 (Q8LCE1), GLN1-3 (Q9LVI8). Source: Kinetic properties and ammonium-dependent regulation of cytosolic isoenzymes of glutamine synthetase in Arabidopsis (PMID 14757761).
  - forward direction; tissue cell culture; rate law Michaelis-Menten; pH 7.8, 30 °C; concentration(NH3) 0 to 0.006 M, concentration(unknown compound) 0.01 mg/ml, Km(NH3) 0.00058 M, Vmax 9.52e-05 mol s^-1 g^-1, concentration(L-Glutamate) 0.08 M, concentration(ATP) 0.008 M
Arabidopsis thaliana: glutamate---ammonia ligase (EC 6.3.1.2), GLN1-4 (Q9FMD9). Source: Kinetic properties and ammonium-dependent regulation of cytosolic isoenzymes of glutamine synthetase in Arabidopsis (PMID 14757761).
  - forward direction; tissue root; rate law Michaelis-Menten; recombinant; pH 7.8, 30 °C; concentration(ATP) 0.008 M, concentration(NH3) 0.006 M, concentration(L-Glutamate) 0 to 0.08 M, Vmax 7.92e-05 ± 1e-06 mol s^-1 g^-1, Km(L-Glutamate) 0.0006 ± 0.0001 M, concentration(unknown compound) 0.005 mg/ml
  - forward direction; tissue root; rate law Michaelis-Menten; recombinant; pH 7.8, 30 °C; concentration(NH3) 0 to 0.006 M, concentration(ATP) 0.008 M, concentration(L-Glutamate) 0.08 M, Vmax 6.57e-05 ± 1.5e-06 mol s^-1 g^-1, Km(NH3) 4.8e-05 ± 6e-06 M, concentration(unknown compound) 0.005 mg/ml
  - forward direction; tissue root; rate law Michaelis-Menten; recombinant; pH 7.8, 30 °C; concentration(L-Glutamate) 0.08 M, concentration(NH3) 0.006 M, concentration(unknown compound) 0.005 mg/ml, Km(ATP) 0.0004 ± 5e-05 M, concentration(ATP) 0 to 0.008 M, Vmax 7.39e-05 ± 4.2e-06 mol s^-1 g^-1
Arabidopsis thaliana: glutamate---ammonia ligase (EC 6.3.1.2), GLN1-4 (Q9FMD9). Source: Gln49 and Ser174 residues play critical roles in determining the catalytic efficiencies of plant glutamine synthetase (PMID 16338958).
  - forward direction; rate law Michaelis-Menten; recombinant; pH 7.8, 30 °C; concentration(ATP) 0.007 M, Km(NH3) 0.00012 ± 2.9e-05 M, concentration(unknown compound) 0.005 mg/ml, kcat 2.96 ± 0.57 s^-1, kcat/Km(NH3) 2.65e+04 ± 9900 M^-1 s^-1, concentration(NH3) 0 to 0.006 M, concentration(L-Glutamate) 0.04 M
  - forward direction; rate law Michaelis-Menten; recombinant; pH 7.8, 30 °C; concentration(NH3) 0 to 0.006 M, Km(NH3) 0.000453 ± 4e-05 M, kcat/Km(NH3) 1.23e+04 ± 1200 M^-1 s^-1, concentration(ATP) 0.007 M, concentration(L-Glutamate) 0.04 M, concentration(unknown compound) 0.005 mg/ml, kcat 5.33 ± 0.32 s^-1
  - forward direction; rate law Michaelis-Menten; recombinant; pH 7.8, 30 °C; kcat/Km(NH3) 2.02e+04 ± 5900 M^-1 s^-1, concentration(NH3) 0 to 0.006 M, concentration(ATP) 0.007 M, concentration(unknown compound) 0.005 mg/ml, concentration(L-Glutamate) 0.04 M, Km(NH3) 0.000119 ± 2.4e-05 M, kcat 2.16 ± 0.1 s^-1
  - forward direction; rate law Michaelis-Menten; recombinant; pH 7.8, 30 °C; concentration(ATP) 0.007 M, concentration(NH3) 0 to 0.006 M, Km(NH3) 0.000736 ± 0.000104 M, concentration(unknown compound) 0.005 mg/ml, concentration(L-Glutamate) 0.04 M, kcat 2.81 ± 0.48 s^-1, kcat/Km(NH3) 3900 ± 700 M^-1 s^-1
  - forward direction; rate law Michaelis-Menten; recombinant; pH 7.8, 30 °C; concentration(ATP) 0.007 M, concentration(L-Glutamate) 0 to 0.04 M, kcat 4.18 ± 0.2 s^-1, kcat/Km(L-Glutamate) 6500 ± 1900 M^-1 s^-1, concentration(unknown compound) 0.005 mg/ml, Km(L-Glutamate) 0.00067 ± 0.0001 M, concentration(NH3) 0.006 M
  - forward direction
Arabidopsis thaliana: glutamate---ammonia ligase (EC 6.3.1.2), GLN1-3 (Q9LVI8). Source: Kinetic properties and ammonium-dependent regulation of cytosolic isoenzymes of glutamine synthetase in Arabidopsis (PMID 14757761).
  - forward direction; tissue root; rate law Michaelis-Menten; recombinant; pH 7.8, 30 °C; concentration(L-Glutamate) 0 to 0.08 M, Vmax 0.000162 ± 2.4e-05 mol s^-1 g^-1, concentration(NH3) 0.006 M, concentration(ATP) 0.008 M, concentration(unknown compound) 0.005 mg/ml, Km(L-Glutamate) 0.0039 ± 0.0001 M
  - forward direction; tissue root; rate law Michaelis-Menten; recombinant; pH 7.8, 30 °C; Vmax 9.39e-05 ± 1e-05 mol s^-1 g^-1, concentration(L-Glutamate) 0.08 M, concentration(unknown compound) 0.005 mg/ml, concentration(ATP) 0.008 M, concentration(NH3) 0 to 0.006 M, Km(NH3) 0.00121 ± 4e-05 M
  - forward direction; tissue root; rate law Michaelis-Menten; recombinant; pH 7.8, 30 °C; concentration(unknown compound) 0.005 mg/ml, Vmax 0.0001 ± 4e-08 mol s^-1 g^-1, concentration(L-Glutamate) 0.08 M, concentration(ATP) 0 to 0.008 M, concentration(NH3) 0.006 M, Km(ATP) 0.00085 ± 3e-05 M
Arabidopsis thaliana: glutamate---ammonia ligase (EC 6.3.1.2), GLN1-3 (Q9LVI8). Source: Gln49 and Ser174 residues play critical roles in determining the catalytic efficiencies of plant glutamine synthetase (PMID 16338958).
  - forward direction; rate law Michaelis-Menten; recombinant; pH 7.8, 30 °C; concentration(ATP) 0.007 M, kcat/Km(NH3) 5500 ± 1100 M^-1 s^-1, concentration(NH3) 0 to 0.006 M, Km(NH3) 0.001333 ± 0.000145 M, concentration(unknown compound) 0.005 mg/ml, concentration(L-Glutamate) 0.04 M, kcat 7.1 ± 0.54 s^-1
  - forward direction
  - forward direction; rate law Michaelis-Menten; recombinant; pH 7.8, 30 °C; concentration(NH3) 0.006 M, Km(L-Glutamate) 0.00417 ± 0.00064 M, concentration(unknown compound) 0.005 mg/ml, kcat/Km(L-Glutamate) 1800 ± 400 M^-1 s^-1, kcat 7.02 ± 0.55 s^-1, concentration(L-Glutamate) 0 to 0.04 M, concentration(ATP) 0.007 M
Arabidopsis thaliana: glutamate---ammonia ligase (EC 6.3.1.2), GLN1-3 (Q9LVI8), GLN1-2 (Q8LCE1). Source: Kinetic properties and ammonium-dependent regulation of cytosolic isoenzymes of glutamine synthetase in Arabidopsis (PMID 14757761).
  - forward direction; tissue cell culture; rate law Michaelis-Menten; pH 7.8, 30 °C; concentration(unknown compound) 0.01 mg/ml, Km(L-Glutamate) 0.0044 M, concentration(L-Glutamate) 0 to 0.08 M, concentration(NH3) 0.006 M, Vmax 0.000108 mol s^-1 g^-1, concentration(ATP) 0.008 M
  - forward direction; tissue cell culture; rate law Michaelis-Menten; pH 7.8, 30 °C; concentration(NH3) 0.006 M, concentration(L-Glutamate) 0.08 M, concentration(unknown compound) 0.01 mg/ml, concentration(ATP) 0 to 0.008 M, Km(ATP) 0.00056 M, Vmax 6.94e-05 mol s^-1 g^-1
Bacillus caldolyticus: glutamate---ammonia ligase (EC 6.3.1.2).
  - forward direction; rate law Michaelis-Menten; pH 6.3, 70 °C; Km(NH3) 0.00023 M, concentration(NH3) 0 to 0.005 M, concentration(ATP) 0.01 M, concentration(MnCl2) 0.01 M, concentration(L-Glutamate) 0.05 M
  - forward direction; rate law Michaelis-Menten; pH 6.3, 70 °C; concentration(NH3) 0.005 M, concentration(L-Glutamate) 0 to 0.05 M, concentration(MnCl2) 0.01 M, concentration(ATP) 0.01 M, Km(L-Glutamate) 0.017 M
  - forward direction; rate law Michaelis-Menten; pH 7.5, 70 °C; concentration(NH3) 0 to 0.005 M, specific enz. activity 0.0006617 ± 9e-05 mol s^-1 g^-1, concentration(L-Glutamate) 0.05 M, concentration(Magnesium chloride) 0.05 M, concentration(ATP) 0.01 M, Km(NH3) 0.00048 M
  - forward direction; rate law Michaelis-Menten; pH 7.5, 70 °C; specific enz. activity 0.0001883 ± 2e-05 mol s^-1 g^-1, concentration(Magnesium chloride) 0.05 M, concentration(NH3) 0.005 M, concentration(ATP) 0.01 M, Km(L-Glutamate) 0.018 M, concentration(L-Glutamate) 0 to 0.05 M
  - forward direction; rate law Michaelis-Menten; pH 7.5, 70 °C; concentration(Magnesium chloride) 0.05 M, concentration(ATP) 0 to 0.01 M, specific enz. activity 0.0006617 ± 9e-05 mol s^-1 g^-1, Km(ATP) 0.0029 M, concentration(L-Glutamate) 0.05 M, concentration(NH3) 0.005 M
  - forward direction; rate law Biphasic; pH 6.3, 70 °C; concentration(L-Glutamate) 0.05 M, Km(NH3) 0.0012 M, concentration(ATP) 0.01 M, concentration(NH3) 0 to 0.005 M, concentration(MnCl2) 0.01 M
Bacillus caldolyticus: glutamate---ammonia ligase (EC 6.3.1.2). Source: Two glutamine synthetases from Bacillus caldolyticus, an extreme thermophile. Isolation, physicochemical and kinetic properties (PMID 6106022).
  - forward direction; activated by MnCl2; rate law Michaelis-Menten; pH 6.3, 70 °C; concentration(ATP) 0.01 M, concentration(NH3) 0 to 0.005 M, concentration(MnCl2) 0.01 M, Km(NH3) 0.00048 M, concentration(L-Glutamate) 0.05 M
  - forward direction; activated by MnCl2; rate law Michaelis-Menten; pH 6.3, 70 °C; concentration(MnCl2) 0.01 M, Km(L-Glutamate) 0.0032 M, concentration(NH3) 0.005 M, concentration(ATP) 0.01 M, concentration(L-Glutamate) 0 to 0.05 M
  - forward direction; activated by MnCl2; rate law Michaelis-Menten; pH 6.3, 70 °C; Km(ATP) 0.003 M, concentration(NH3) 0.005 M, concentration(L-Glutamate) 0.05 M, concentration(ATP) 0 to 0.01 M, concentration(MnCl2) 0.01 M
  - forward direction; activated by MnCl2; rate law Michaelis-Menten; pH 6.3, 70 °C; Km(ATP) 0.0015 M, concentration(MnCl2) 0.01 M, concentration(L-Glutamate) 0.05 M, concentration(ATP) 0 to 0.01 M, concentration(NH3) 0.005 M
  - forward direction; activated by Magnesium chloride; rate law Michaelis-Menten; pH 7.5, 70 °C; concentration(L-Glutamate) 0.05 M, concentration(ATP) 0.01 M, specific enz. activity 0.0001883 ± 2e-05 mol s^-1 g^-1, Km(NH3) 0.0002 M, concentration(Magnesium chloride) 0.05 M, concentration(NH3) 0 to 0.005 M
  - forward direction; activated by Magnesium chloride; rate law Michaelis-Menten; pH 7.5, 70 °C; Km(L-Glutamate) 0.017 M, concentration(NH3) 0.005 M, specific enz. activity 0.0006617 ± 9e-05 mol s^-1 g^-1, concentration(ATP) 0.01 M, concentration(Magnesium chloride) 0.05 M, concentration(L-Glutamate) 0 to 0.05 M
  - forward direction; activated by Magnesium chloride; rate law Michaelis-Menten; pH 7.5, 70 °C; concentration(L-Glutamate) 0.05 M, concentration(ATP) 0 to 0.01 M, concentration(NH3) 0.005 M, specific enz. activity 0.0001883 ± 2e-05 mol s^-1 g^-1, Km(ATP) 0.00053 M, concentration(Magnesium chloride) 0.05 M
  - forward direction; activated by MnCl2; rate law Biphasic; pH 6.3, 70 °C; concentration(NH3) 0.005 M, concentration(L-Glutamate) 0 to 0.05 M, concentration(MnCl2) 0.01 M, concentration(ATP) 0.01 M, Km(L-Glutamate) 0.021 M
  - forward direction; activated by Magnesium chloride; rate law Biphasic; pH 7.5, 70 °C; concentration(Magnesium chloride) 0.05 M, concentration(NH3) 0 to 0.005 M, Km(NH3) 0.0018 M, concentration(L-Glutamate) 0.05 M, concentration(ATP) 0.01 M
  - forward direction; activated by MnCl2
Bacillus subtilis: glutamate---ammonia ligase (EC 6.3.1.2), glnA (P12425). Source: A feedback-resistant mutant of Bacillus subtilis glutamine synthetase with pleiotropic defects in nitrogen-regulated gene expression (PMID 16055443).
  - forward direction; rate law Michaelis-Menten; pH 7; concentration(ATP) 0.018 M, Vmax 6.167e-05 ± 3.333e-06 mol s^-1 g^-1, concentration(L-Glutamate) 0.005 to 0.25 M, Km(L-Glutamate) 0.027 ± 0.0022 M
  - forward direction
  - forward direction; inhibited by AMP
  - forward direction; inhibited by L-Methionine sulfoximine; rate law Competitive inhibition; pH 7; Vmax 6.167e-05 ± 3.333e-06 mol s^-1 g^-1, concentration(L-Glutamate) 0.005 to 0.25 M, concentration(ATP) 0.018 M, Km(L-Glutamate) 0.027 ± 0.0022 M, Ki(L-Methionine sulfoximine) 7.3e-06 M, concentration(L-Methionine sulfoximine) 1.5e-05 to 0.00015 M
  - forward direction; inhibited by L-Methionine sulfoximine
  - forward direction; rate law Competitive inhibition; pH 7; Ki(L-Glutamine) 0.0006 M, concentration(L-Glutamate) 0.005 to 0.25 M, concentration(L-Glutamine) 0 to 0.0015 M, concentration(ATP) 0.018 M
  - forward direction; inhibited by AMP; rate law Competitive inhibition; pH 7; Ki(AMP) 8e-05 M, concentration(ATP) 0.018 M, concentration(L-Glutamate) 0.005 to 0.25 M
Bacillus subtilis: glutamate---ammonia ligase (EC 6.3.1.2), glnA (P12425). Source: Some kinetic properties of Bacillus subtilis glutamine synthetase (PMID 4990298).
  - forward direction; cofactor Mn2+; 25 °C; concentration(unknown compound) 5 mg/ml, concentration(Mn2+) 0.0075 M, Km(L-Glutamate) 0.0008 M, concentration(ATP) 0.0075 M, concentration(L-Glutamate) 0 to 0.02 M, concentration(NH3) 0.05 M
  - forward direction; cofactor Mn2+; 25 °C; concentration(ATP) 0.002 to 0.012 M, concentration(L-Glutamate) 0.1 M, concentration(NH3) 0.05 M, concentration(Mn2+) 0.002 to 0.012 M, concentration(unknown compound) 5 mg/ml, Km(ATP) 0.0002 M
  - forward direction; cofactor Mn2+; 25 °C; concentration(unknown compound) 5 mg/ml, Km(NH3) 0.0004 M, concentration(L-Glutamate) 0.1 M, concentration(ATP) 0.0075 M, concentration(Mn2+) 0.0075 M, concentration(NH3) 0 to 0.005 M
Bacillus subtilis: glutamate---ammonia ligase (EC 6.3.1.2), glnA (P12425), tnrA (Q45666). Source: A feedback-resistant mutant of Bacillus subtilis glutamine synthetase with pleiotropic defects in nitrogen-regulated gene expression (PMID 16055443).
  - forward direction
  values for wildtype, pH 7.0: Km(L-Glutamate) 0.027 M
  values for mutant S186F, pH 7.0: Km(L-Glutamate) 0.029 M
Canis familiaris: glutamate---ammonia ligase (EC 6.3.1.2).
  - forward direction; recombinant; pH 7.2, 37 °C; concentration(NH3) 0.125 M, concentration(ATP) 0.01 M, concentration(unknown compound) 1e-09 M, Km(L-Glutamate) 0.0011 ± 0.00012 M, Vmax 4.333 ± 0.09667 mol/(s M, concentration(L-Glutamate) 0 to 0.05 M
  - forward direction; recombinant; pH 7.2, 37 °C; Km(ATP) 0.0013 ± 0.00025 M, concentration(L-Glutamate) 0.05 M, concentration(unknown compound) 1e-09 M, Vmax 5.333 ± 0.2617 mol/(s M, concentration(ATP) 0 to 0.01 M, concentration(NH3) 0.125 M
  - forward direction; recombinant; pH 7.2, 37 °C; Km(NH3) 0.0016 ± 0.00041 M, Vmax 5.167 ± 0.46 mol/(s M, concentration(ATP) 0.01 M, concentration(unknown compound) 1e-09 M, concentration(L-Glutamate) 0.05 M, concentration(NH3) 0 to 0.125 M
  - forward direction; rate law Inhibition; recombinant; pH 7.2, 37 °C; concentration(L-Glutamate) 0.05 M, concentration(ATP) 0.01 M, concentration(NH3) 0.125 M, Ki(L-Methionine sulfoximine) 6.7e-05 ± 3e-06 M, concentration(unknown compound) 1e-09 M
  - forward direction; recombinant; pH 7.2, 37 °C; concentration(unknown compound) 1e-09 M, concentration(L-Glutamate) 0 to 0.05 M, concentration(ATP) 0.01 M, Km(L-Glutamate) 0.0013 ± 0.00014 M, Vmax 4.5 ± 0.1067 mol/(s M, concentration(NH3) 0.125 M
  - forward direction; recombinant; pH 7.2, 37 °C; concentration(ATP) 0 to 0.01 M, Km(ATP) 0.0019 ± 0.00023 M, concentration(NH3) 0.125 M, concentration(unknown compound) 1e-09 M, Vmax 5.167 ± 0.15 mol/(s M, concentration(L-Glutamate) 0.05 M
  - forward direction; recombinant; pH 7.2, 37 °C; concentration(L-Glutamate) 0.05 M, concentration(NH3) 0 to 0.125 M, concentration(ATP) 0.01 M, Vmax 5.333 ± 0.4317 mol/(s M, Km(NH3) 0.0017 ± 0.00031 M, concentration(unknown compound) 1e-09 M
  - forward direction; rate law Inhibition; recombinant; pH 7.2, 37 °C; concentration(unknown compound) 1e-09 M, concentration(ATP) 0.01 M, Ki(L-Methionine sulfoximine) 0.000124 ± 5.1e-06 M, concentration(NH3) 0.125 M, concentration(L-Glutamate) 0.05 M
Escherichia coli: glutamate---ammonia ligase (EC 6.3.1.2), glnA (P0A9C5). Source: Kinetic and mutagenic studies of the role of the active site residues Asp-50 and Glu-327 of Escherichia coli glutamine synthetase (PMID 7904829).
  - forward direction; activated by Mg2+
  - forward direction; activated by Mg2+; recombinant; Km(L-Glutamate) 0.0055 ± 0.0006 M, kcat 50 ± 4 s^-1, kcat/Km(ATP) 1e+05 M^-1 s^-1, kcat/Km(NH3) 5e+05 M^-1 s^-1, Km(NH3) 0.0001 ± 1e-05 M, Km(ATP) 0.0004 ± 4e-05 M, kcat/Km(L-Glutamate) 9100 M^-1 s^-1
  - forward direction; activated by Mn2+
  - forward direction; activated by Mn2+; recombinant; kcat/Km(ATP) 3.3e+06 M^-1 s^-1, kcat/Km(NH3) 2e+04 M^-1 s^-1, Km(L-Glutamate) 5e-05 ± 1e-05 M, kcat 2 ± 0.2 s^-1, Km(NH3) 0.0001 ± 2e-05 M, Km(ATP) 6e-07 ± 1e-07 M, kcat/Km(L-Glutamate) 4e+04 M^-1 s^-1
Homo sapiens: glutamate---ammonia ligase (EC 6.3.1.2). Source: Glutamine synthetase and glutamine synthetase-like protein from human brain: purification and comparative characterization (PMID 11080211).
  - reverse direction; tissue brain; recombinant; pH 6.8, 37 °C; Km(L-Glutamine) 0.00068 ± 0.0002 M, concentration(ADP) 0.0002 M, concentration(L-Glutamine) 0.1 M
  - reverse direction; tissue brain; inhibited by L-Methionine sulfoximine; recombinant; pH 6.8, 37 °C; Km(L-Glutamine) 0.00129 ± 6e-05 M, concentration(L-Methionine sulfoximine) 0.02 M, concentration(ADP) 0.0002 M, concentration(L-Glutamine) 0.1 M
Homo sapiens: glutamate---ammonia ligase (EC 6.3.1.2), GLUL (P15104). Source: Glutamine synthetase and glutamine synthetase-like protein from human brain: purification and comparative characterization (PMID 11080211).
  - reverse direction; tissue brain; recombinant; pH 6.8, 37 °C; Km(L-Glutamine) 0.00128 ± 0.00034 M, concentration(ADP) 0.0002 M, concentration(L-Glutamine) 0.1 M
  - reverse direction; tissue brain; inhibited by L-Methionine sulfoximine; recombinant; pH 6.8, 37 °C; concentration(L-Glutamine) 0.1 M, Km(L-Glutamine) 0.0025 ± 0.00071 M, concentration(L-Methionine sulfoximine) 0.02 M, concentration(ADP) 0.0002 M
Homo sapiens: glutamate---ammonia ligase (EC 6.3.1.2), GLUL (P15104). Source: Purification and immunocharacterization of human brain glutamine synthetase and its detection in cerebrospinal fluid and serum by a sandwich enzyme immunoassay (PMID 8551033).
  - reverse direction; tissue astrocyte
Hordeum vulgare: glutamate---ammonia ligase (EC 6.3.1.2), P13564. Source: Tissue localization of barley (Hordeum vulgare) glutamine synthetase isoenzymes (PMID 6102927).
  - forward direction; tissue leaf; pH 7.2, 30 °C; concentration(ATP) 0.005 M, Km(NH3) 5e-05 M
  - forward direction; tissue leaf; pH 7.2, 30 °C; concentration(ATP) 0 to 0.005 M, Km(ATP) 0.0006 M
  - forward direction; tissue leaf; rate law Negative Hill Cooperativity; pH 7.2, 30 °C; concentration(ATP) 0.005 M, Km(L-Glutamate) 0.02 M, Km(L-Glutamate) 0.001 M
Hordeum vulgare: glutamate---ammonia ligase (EC 6.3.1.2), Q06378. Source: Tissue localization of barley (Hordeum vulgare) glutamine synthetase isoenzymes (PMID 6102927).
  - forward direction; tissue root; pH 7.2, 30 °C; Km(NH3) 5e-05 M, concentration(ATP) 0.005 M
  - forward direction; tissue root; pH 7.2, 30 °C; concentration(ATP) 0 to 0.005 M, Km(ATP) 0.0005 M
  - forward direction; tissue root; pH 7.2, 30 °C; concentration(ATP) 0.005 M, Km(L-Glutamate) 0.0059 M
  - forward direction; tissue leaf; pH 7.2, 30 °C; concentration(ATP) 0.005 M, Km(NH3) 5e-05 M
  - forward direction; tissue leaf; pH 7.2, 30 °C; concentration(ATP) 0 to 0.005 M, Km(ATP) 0.0006 M
  - forward direction; tissue leaf; pH 7.2, 30 °C; Km(L-Glutamate) 0.0054 M, concentration(ATP) 0.005 M
Medicago truncatula: glutamate---ammonia ligase (EC 6.3.1.2), O04998. Source: Post-translational regulation of cytosolic glutamine synthetase of Medicago truncatula (PMID 16831848).
  - forward direction; rate law Michaelis-Menten; recombinant; Vmax 8.667e-09 mol/s, Km(L-Glutamate) 0.0028 M
  - forward direction; rate law Michaelis-Menten; recombinant; Km(ATP) 0.003 M
  - forward direction; rate law Michaelis-Menten; recombinant; Km(ATP) 0.0029 M
  - forward direction; rate law Michaelis-Menten; recombinant; Vmax 5.5e-09 mol/s, Km(L-Glutamate) 0.0018 M
Methylovorus mays: glutamate---methylamine ligase (EC 6.3.4.12), A9ZPH9. Source: Characterization of theanine-forming enzyme from Methylovorus mays no. 9 in respect to utilization of theanine production (PMID 17284842).
  - forward direction; cofactor Mg2+; rate law Michaelis-Menten; 30 °C; Km(NH3) 0.084 M, concentration(unknown compound) 1.167e-06 M s^-1, concentration(ATP) 0.0075 M, concentration(Mg2+) 0.03 M, concentration(L-Glutamate) 0.05 M
Oryza sativa: glutamate---ammonia ligase (EC 6.3.1.2), GLN1-2 (P14654). Source: Biochemical background and compartmentalized functions of cytosolic glutamine synthetase for active ammonium assimilation in rice roots (PMID 15574840).
  - forward direction; tissue root; rate law Michaelis-Menten; recombinant; pH 7.8, 30 °C; concentration(NH3) 0.006 M, concentration(unknown compound) 0.0025 mg/ml, Vmax 9.47e-05 ± 9e-06 katal g^-1, concentration(L-Glutamate) 0 to 0.04 M, Km(L-Glutamate) 0.0021 M, concentration(ATP) 0.008 M
  - forward direction; tissue root; rate law Michaelis-Menten; recombinant; pH 7.8, 30 °C; concentration(ATP) 0.008 M, concentration(unknown compound) 0.0025 mg/ml, concentration(NH3) 0 to 0.006 M, Km(NH3) 7.3e-05 ± 2e-06 M, concentration(L-Glutamate) 0.04 M, Vmax 9.81e-05 ± 1.7e-06 katal g^-1
  - forward direction; tissue root; rate law Michaelis-Menten; recombinant; pH 7.8, 30 °C; concentration(NH3) 0.006 M, Vmax 0.0001091 ± 1.48e-05 katal g^-1, Km(ATP) 0.00053 ± 8e-05 M, concentration(ATP) 0 to 0.008 M, concentration(unknown compound) 0.0025 mg/ml, concentration(L-Glutamate) 0.04 M
Oryza sativa: glutamate---ammonia ligase (EC 6.3.1.2), GLN1-1 (P14656). Source: Biochemical background and compartmentalized functions of cytosolic glutamine synthetase for active ammonium assimilation in rice roots (PMID 15574840).
  - forward direction; tissue root; rate law Michaelis-Menten; recombinant; pH 7.8, 30 °C; concentration(unknown compound) 0.0025 mg/ml, Km(L-Glutamate) 0.0019 M, concentration(ATP) 0.008 M, concentration(L-Glutamate) 0 to 0.04 M, Vmax 0.00019 ± 1.23e-05 katal g^-1, concentration(NH3) 0.006 M
  - forward direction; tissue root; rate law Michaelis-Menten; recombinant; pH 7.8, 30 °C; Km(NH3) 2.7e-05 ± 5e-06 M, concentration(NH3) 0 to 0.006 M, concentration(unknown compound) 0.0025 mg/ml, concentration(ATP) 0.008 M, concentration(L-Glutamate) 0.04 M, Vmax 0.0001863 ± 1.84e-05 katal g^-1
  - forward direction; tissue root; rate law Michaelis-Menten; recombinant; pH 7.8, 30 °C; concentration(ATP) 0 to 0.008 M, concentration(L-Glutamate) 0.04 M, concentration(NH3) 0.006 M, Vmax 0.0001702 ± 1.51e-05 katal g^-1, concentration(unknown compound) 0.0025 mg/ml, Km(ATP) 0.00045 ± 2e-05 M
Phaseolus vulgaris: glutamate---ammonia ligase (EC 6.3.1.2), P04771. Source: Functional importance of Asp56 from the alpha-polypeptide of Phaseolus vulgaris glutamine synthetase. An essential residue for transferase but not for biosynthetic enzyme activity (PMID 10491091).
  - forward direction; cofactor Mg2+; rate law Michaelis-Menten; recombinant; pH 7.5, 37 °C; concentration(NH3) 0 to 0.05 M, concentration(ATP) 0.0075 M, concentration(Mg2+) 0.05 M, Vmax 1e-07 to 7e-07 katal l^-1, concentration(L-Glutamate) 0.1 M, Km(NH3) 2.5e-05 M
  - forward direction; cofactor Mg2+
  - forward direction; cofactor Mg2+; rate law Michaelis-Menten; recombinant; pH 7.5, 37 °C; concentration(L-Glutamate) 0.1 M, concentration(ATP) 0 to 0.0075 M, concentration(Mg2+) 0.05 M, Km(ATP) 0.0003 M, concentration(NH3) 0.05 M, Vmax 1e-07 to 7e-07 katal l^-1
  - forward direction; cofactor Mg2+; rate law Michaelis-Menten; recombinant; pH 7.5, 37 °C; Vmax 1e-07 to 7e-07 katal l^-1, Km(L-Glutamate) 0.007 M, concentration(ATP) 0.0075 M, concentration(NH3) 0.05 M, concentration(L-Glutamate) 0 to 0.1 M, concentration(Mg2+) 0.05 M
  - forward direction; cofactor Mg2+; rate law Hill Cooperativity; recombinant; pH 7.5, 37 °C; concentration(NH3) 0.05 M, Vmax 1e-07 to 7e-07 katal l^-1, Hill coefficient(Mg2+) 1.6, concentration(L-Glutamate) 0.1 M, concentration(ATP) 0.0075 M, S_half(Mg2+) 0.005 M, concentration(Mg2+) 0 to 0.05 M
Pseudomonas taetrolens: glutamate---ammonia ligase (EC 6.3.1.2).
  - forward direction; rate law Biphasic; pH 8, 30 °C; concentration(L-Glutamate) 0 to 0.05 M, concentration(Mg2+) 0.03 M, concentration(unknown compound) 1.133e-06 katal l^-1, concentration(ATP) 0.0075 M, concentration(NH3) 0.015 M, Km(L-Glutamate) 0.00065 to 0.0025 M
  - forward direction; pH 8, 30 °C; concentration(unknown compound) 1.133e-06 katal l^-1, concentration(Mg2+) 0.03 M, concentration(ATP) 0 to 0.0075 M, Km(ATP) 0.002 M, concentration(NH3) 0.015 M, concentration(L-Glutamate) 0.05 M
  - forward direction; pH 8, 30 °C; concentration(unknown compound) 1.133e-06 katal l^-1, concentration(ATP) 0.0075 M, concentration(L-Glutamate) 0.05 M, concentration(Mg2+) 0.03 M, Km(NH3) 0.00056 M, concentration(NH3) 0 to 0.015 M
  - forward direction; rate law Biphasic; pH 7.5, 30 °C; concentration(NH3) 0.015 M, Km(L-Glutamate) 0.0014 to 0.0056 M, concentration(Mn2+) 0.003 M, concentration(L-Glutamate) 0 to 0.05 M, concentration(ATP) 0.0075 M, concentration(unknown compound) 1.133e-06 katal l^-1
  - forward direction; pH 7.5, 30 °C; concentration(Mn2+) 0.003 M, concentration(unknown compound) 1.133e-06 katal l^-1, Km(ATP) 0.0015 M, concentration(NH3) 0.015 M, concentration(ATP) 0 to 0.0075 M, concentration(L-Glutamate) 0.05 M
  - forward direction; pH 7.5, 30 °C; concentration(ATP) 0.0075 M, concentration(NH3) 0 to 0.015 M, concentration(L-Glutamate) 0.05 M, concentration(Mn2+) 0.003 M, Km(NH3) 0.00059 M, concentration(unknown compound) 1.133e-06 katal l^-1
Ruminococcus albus: glutamate---ammonia ligase (EC 6.3.1.2).
  - forward direction; rate law Michaelis-Menten; recombinant; pH 6.2, 37 °C; concentration(L-Glutamate) 0.168 M, concentration(unknown compound) 0.006 mg/ml, concentration(Mg2+) 0.05 M, Km(ATP) 0.0045 M, concentration(ATP) 0 to 0.024 M, concentration(NH3) 0.047 M
  - forward direction; rate law Michaelis-Menten; recombinant; pH 6.2, 37 °C; concentration(NH3) 0 to 0.047 M, concentration(unknown compound) 0.006 mg/ml, concentration(Mg2+) 0.05 M, Km(NH3) 0.00114 M, concentration(L-Glutamate) 0.168 M, concentration(ATP) 0.024 M
Zea mays: glutamate---ammonia ligase (EC 6.3.1.2), GLN6 (P38559). Source: Molecular identification and characterization of cytosolic isoforms of glutamine synthetase in maize roots (PMID 8939884).
  - forward direction; tissue root; cofactor Mg2+; recombinant; pH 7.5, 30 °C; concentration(Mg2+) 0.02 M, concentration(L-Glutamate) 0 to 0.015 M, concentration(ATP) 0.01 M, concentration(NH3) 0 to 0.01 M, concentration(unknown compound) 0.01 mg/ml, Km(NH3) 4.8e-05 ± 3e-06 M, Km(L-Glutamate) 0.003 ± 0.0002 M
Zea mays: glutamate---ammonia ligase (EC 6.3.1.2), GLN5 (P38562). Source: Molecular identification and characterization of cytosolic isoforms of glutamine synthetase in maize roots (PMID 8939884).
  - forward direction; tissue root; cofactor Mg2+; recombinant; pH 7.5, 30 °C; concentration(Mg2+) 0.02 M, concentration(ATP) 0.01 M, concentration(NH3) 0 to 0.01 M, Km(L-Glutamate) 0.0029 ± 0.0002 M, concentration(L-Glutamate) 0 to 0.015 M, Km(NH3) 4.6e-05 ± 4e-06 M, concentration(unknown compound) 0.01 mg/ml

Reaction: ATP + L-Glutamate + NH3 <-> ADP + Phosphate + L-Glutamine (SABIO-RK)